H2-Ea (MGI:MGI:95900)
Organism: Mus musculus
Type: Gene Ontology causal activity model

Annotated activities:
- mH2-Ea/var:k acts causally upstream of or within positive regulation of immune response [PMID 11714799]
- mH2-Ea/var:k acts causally upstream of or within antigen processing and presentation of exogenous peptide antigen via MHC class II [PMID 11027433]
- mH2-Ea/var:k acts causally upstream of or within immunoglobulin mediated immune response [PMID 11714799]
Other statements:
- mH2-Ea/var:k (located in external side of plasma membrane (part of B cell)) [PMID 7679955]
- mH2-Ea/var:k (located in lysosome) [GO_REF:0000008]
- mH2-Ea/var:k (located in plasma membrane) [GO_REF:0000008]